Curated chemical-gene interactions, Comparative Toxicogenomics Database
Organism: Mus musculus

Interactions in context:
- IL23A results in increased susceptibility to the compound (PMID 33989521)

Compound: Food Coloring Agents (MeSH D005505)
